Pathway figure: Pathway diagram of EGFR post-endocytic fate
Paper: Cooperation and Interplay between EGFR Signalling and Extracellular Vesicle Biogenesis in Cancer. Laura C. Zanetti-Domingues, et al. Cells. 2020 Dec;9(12):2639. PMC7764760, F3
Candidate Homo sapiens genes, from OCR of the figure and alias matching: EGFR, PLD2, ARF6, RHOA, RHO, TSG101, BTC, EGF, TGFA
